AKT1 mutation
KEGG variant 207v1, Homo sapiens
Type: Gain of function
Gene: AKT1  RAC-alpha serine/threonine-protein kinase

[Variations]
* mutations; OmimVar: 164730

[Networks]
* PI3K signaling (nt06530)

[Diseases]
* Cowden syndrome (H01222)
* Proteus syndrome (H02119)

[References]
* Orloff MS et al. Germline PIK3CA and AKT1 mutations in Cowden and Cowden-like syndromes. Am J Hum Genet 92:76-80 (2013) doi:10.1016/j.ajhg.2012.10.021
* Keppler-Noreuil KM et al. Somatic overgrowth disorders of the PI3K/AKT/mTOR pathway & therapeutic strategies. Am J Med Genet C Semin Med Genet 172:402-421 (2016) doi:10.1002/ajmg.c.31531
